Oxygen
Equus caballus, Comparative Toxicogenomics Database, MeSH D010100

Oxygen deficiency results in increased expression of protein:
- SLC2A1 (PMID 18973239)

Interactions in context:
- [MB protein modified form co-treated with Arachidonic Acid] results in increased metabolism of Oxygen (PMID 2498331)
- Nonidet P-40 inhibits the reaction [[MB protein modified form co-treated with Arachidonic Acid] results in increased metabolism of Oxygen] (PMID 2498331)
- Octoxynol inhibits the reaction [[MB protein modified form co-treated with Arachidonic Acid] results in increased metabolism of Oxygen] (PMID 2498331)
- Polysorbates inhibits the reaction [[MB protein modified form co-treated with Arachidonic Acid] results in increased metabolism of Oxygen] (PMID 2498331)
- Sodium Dodecyl Sulfate inhibits the reaction [[MB protein modified form co-treated with Arachidonic Acid] results in increased metabolism of Oxygen] (PMID 2498331)
- [Oxygen deficiency co-treated with cobaltous chloride] results in increased expression of SLC2A1 mRNA (PMID 18973239)
- [Oxygen deficiency results in increased expression of SLC2A1 protein] which results in increased uptake of Glucose (PMID 18973239)
